Water Pollutants
organism not stated, Comparative Toxicogenomics Database, MeSH D014873

Effects on cell and tissue processes:
- Water Pollutants results in increased positive regulation of intracellular estrogen receptor signaling pathway, in Cells, Cultured (PMID 23810818)
